Reaction: 18-Hydroxyoleate <=> 18-Oxooleate
KEGG reaction R09455

Equation:
18-Hydroxyoleate <=> 18-Oxooleate

Compounds:
* 18-Hydroxyoleate (C19616, C18H34O3)
* 18-Oxooleate (C19617, C18H32O3)

Substrate-product pairs:
* 18-Hydroxyoleate / 18-Oxooleate (RC00087)

Pathways:
* Cutin, suberine and wax biosynthesis (map00073)

Enzymes:
* (EC 1.1.-.-)

Orthologs:
* fatty acid omega-hydroxy dehydrogenase (ACE, HTH, K15403): Arabidopsis HTH

Comment:
* omega-hydroxy fatty acid dehydrogenase
